Glyoxylate Metabolism in Escherichia coli ATCC 8739
Subsystem of iEC1349_Crooks, a genome-scale metabolic model of Escherichia coli ATCC 8739. It holds 4 reactions and 4 genes.
The model file names no subsystems; reactions are grouped by the subsystem or pathway that their identifiers have in BiGG, VMH, KEGG or MetaCyc, so a group may be only a fragment of its pathway.

1. Glyoxalate carboligase, EC 4.1.1.47
   2 Glyoxylate + H+ => 2-Hydroxy-3-oxopropanoate + CO2  (cytosol)
   Genes: ECOLC_RS16760

2. Glycerate kinase, EC 2.7.1.31
   ATP + (R)-Glycerate => 3-Phospho-D-glycerate + ADP + H+  (cytosol)
   Genes: ECOLC_RS16730

3. Glycolate dehydrogenase (NAD), EC 1.1.1.79, 1.1.1.26, 1.1.1.29
   Glyoxylate + H+ + NADH => Glycolate + NAD+  (cytosol)
   Genes: ECOLC_RS00845 or ECOLC_RS13770

4. Glycolate dehydrogenase (NADP), EC 1.1.1.79
   Glyoxylate + H+ + NADPH => Glycolate + NADP+  (cytosol)
   Genes: ECOLC_RS13770 or ECOLC_RS00845

Genes: ECOLC_RS16760, ECOLC_RS16730, ECOLC_RS00845, ECOLC_RS13770